A biochemical reaction

[Equation]
Stachydrine <=> D-Proline betaine

[Compounds]
* Stachydrine (C10172, C7H13NO2)
* D-Proline betaine (C21514, C7H13NO2)

[Substrate-product pairs]
* Stachydrine / D-Proline betaine (RC03486)

The reaction described above: proline-betaine 2-epimerase
KEGG reaction R11631

[Enzymes]
* 4-hydroxyproline betaine 2-epimerase (EC 5.1.1.22)

[Orthologs]
* 4-hydroxyproline betaine 2-epimerase (hpbD, K21617)

[Cross-references]
* RHEA: 51887
